Reaction: Tetraguaiacol + 2 H2O = guaiacol + H2O2
Not balanced or not checked.

The same reaction in each source database:
- SABIO-RK: H2O2 + Guaiacol = 2 H2O + Tetraguaiacol

Names: versatile peroxidase; peroxidase
EC numbers: 1.11.1.16 (versatile peroxidase); 1.11.1.7 (peroxidase)
Source identifiers: SABIO-RK 6782
MetaNetX MNXR132946
